Ligand: Sulfate
Organism: Homo sapiens

Receptors in cell-cell communication lists:
1. ACVR1 (Activin receptor type-1): listed by MetaLinksDB; metabolite binding; score 800
2. ACVR2A (Activin receptor type-2A): listed by MetaLinksDB; metabolite binding; score 800
3. ACVR2B (Activin receptor type-2B): listed by MetaLinksDB; metabolite binding; score 800
4. ADGRD1 (Adhesion G protein-coupled receptor D1): listed by MetaLinksDB; metabolite binding; score 545
5. ADGRE1 (Adhesion G protein-coupled receptor E1): listed by MetaLinksDB; metabolite binding; score 621
6. ADGRE2 (Adhesion G protein-coupled receptor E2): listed by MetaLinksDB; metabolite binding; score 599
7. ADGRE3 (Adhesion G protein-coupled receptor E3): listed by MetaLinksDB; metabolite binding; score 599
8. ADGRE5 (Adhesion G protein-coupled receptor E5): listed by MetaLinksDB; metabolite binding; score 599
9. ADGRF1 (Adhesion G protein-coupled receptor F1): listed by MetaLinksDB; metabolite binding; score 545
10. ADGRF3 (Adhesion G protein-coupled receptor F3): listed by MetaLinksDB; metabolite binding; score 545
11. ADGRF4 (Adhesion G protein-coupled receptor F4): listed by MetaLinksDB; metabolite binding; score 545
12. ADGRF5 (Adhesion G protein-coupled receptor F5): listed by MetaLinksDB; metabolite binding; score 545
13. ADGRG2 (Adhesion G protein-coupled receptor G2): listed by MetaLinksDB; metabolite binding; score 545
14. ADGRG3 (Adhesion G protein-coupled receptor G3): listed by MetaLinksDB; metabolite binding; score 545
15. ADGRG4 (Adhesion G protein-coupled receptor G4): listed by MetaLinksDB; metabolite binding; score 545
16. ADGRG5 (Adhesion G protein-coupled receptor G5): listed by MetaLinksDB; metabolite binding; score 545
17. ADGRG6 (Adhesion G protein-coupled receptor G6): listed by MetaLinksDB; metabolite binding; score 545
18. ADGRG7 (Adhesion G protein-coupled receptor G7): listed by MetaLinksDB; metabolite binding; score 545
19. ADGRL1 (Adhesion G protein-coupled receptor L1): listed by MetaLinksDB; metabolite binding; score 927
20. ADGRL2 (Adhesion G protein-coupled receptor L2): listed by MetaLinksDB; metabolite binding; score 927
21. ADGRL3 (Adhesion G protein-coupled receptor L3): listed by MetaLinksDB; metabolite binding; score 927
22. ADGRL4 (Adhesion G protein-coupled receptor L4): listed by MetaLinksDB; metabolite binding; score 545
23. ADRB2 (Beta-2 adrenergic receptor): listed by MetaLinksDB; metabolite binding; score 816
24. AR (Androgen receptor): listed by MetaLinksDB; metabolite binding; score 800
25. AXL (Tyrosine-protein kinase receptor UFO): listed by MetaLinksDB; metabolite binding; score 800
26. BMPR2 (Bone morphogenetic protein receptor type-2): listed by MetaLinksDB; metabolite binding; score 800
27. CALCRL (Calcitonin gene-related peptide type 1 receptor): listed by MetaLinksDB; metabolite binding; score 800
28. CSF1R (Macrophage colony-stimulating factor 1 receptor): listed by MetaLinksDB; metabolite binding; score 800
29. DHX58 (ATP-dependent RNA helicase DHX58): listed by MetaLinksDB; metabolite binding; score 800
30. EGFR (Epidermal growth factor receptor): listed by MetaLinksDB; metabolite binding; score 828
31. EPHA3 (Ephrin type-A receptor 3): listed by MetaLinksDB; metabolite binding; score 800
32. EPHA5 (Ephrin type-A receptor 5): listed by MetaLinksDB; metabolite binding; score 800
33. EPHA7 (Ephrin type-A receptor 7): listed by MetaLinksDB; metabolite binding; score 800
34. EPHA8 (Ephrin type-A receptor 8): listed by MetaLinksDB; metabolite binding; score 800
35. EPHB1 (Ephrin type-B receptor 1): listed by MetaLinksDB; metabolite binding; score 800
36. EPHB2 (Ephrin type-B receptor 2): listed by MetaLinksDB; metabolite binding; score 800
37. EPHB3 (Ephrin type-B receptor 3): listed by MetaLinksDB; metabolite binding; score 800
38. EPHB4 (Ephrin type-B receptor 4): listed by MetaLinksDB; metabolite binding; score 800
39. ERBB2 (Receptor tyrosine-protein kinase erbB-2): listed by MetaLinksDB; metabolite binding; score 824
40. ERBB3 (Receptor tyrosine-protein kinase erbB-3): listed by MetaLinksDB; metabolite binding; score 800
41. ERBB4 (Receptor tyrosine-protein kinase erbB-4): listed by MetaLinksDB; metabolite binding; score 800
42. ESR1 (Estrogen receptor): listed by MetaLinksDB; metabolite binding; score 819
43. ESR2 (Estrogen receptor beta): listed by MetaLinksDB; metabolite binding; score 800
44. FCER1A (High affinity immunoglobulin epsilon receptor subunit alpha): listed by MetaLinksDB; metabolite binding; score 800
45. FCER2 (Low affinity immunoglobulin epsilon Fc receptor): listed by MetaLinksDB; metabolite binding; score 800
46. FGFR2 (Fibroblast growth factor receptor 2): listed by MetaLinksDB; metabolite binding; score 800
47. FGFR3 (Fibroblast growth factor receptor 3): listed by MetaLinksDB; metabolite binding; score 815
48. FZD1 (Frizzled-1): listed by MetaLinksDB; metabolite binding; score 499
49. FZD10 (Frizzled-10): listed by MetaLinksDB; metabolite binding; score 499
50. FZD2 (Frizzled-2): listed by MetaLinksDB; metabolite binding; score 499
51. FZD3 (Frizzled-3): listed by MetaLinksDB; metabolite binding; score 499
52. FZD4 (Frizzled-4): listed by MetaLinksDB; metabolite binding; score 499
53. FZD5 (Frizzled-5): listed by MetaLinksDB; metabolite binding; score 499
54. FZD6 (Frizzled-6): listed by MetaLinksDB; metabolite binding; score 499
55. FZD7 (Frizzled-7): listed by MetaLinksDB; metabolite binding; score 499
56. FZD8 (Frizzled-8): listed by MetaLinksDB; metabolite binding; score 499
57. FZD9 (Frizzled-9): listed by MetaLinksDB; metabolite binding; score 499
58. GFRA1 (GDNF family receptor alpha-1): listed by MetaLinksDB; metabolite binding; score 795
59. GFRA2 (GDNF family receptor alpha-2): listed by MetaLinksDB; metabolite binding; score 735
60. GHR (Growth hormone receptor): listed by MetaLinksDB; metabolite binding; score 800
61. GPR149 (Probable G protein-coupled receptor 149): listed by MetaLinksDB; metabolite binding; score 498
62. GRM1 (Metabotropic glutamate receptor 1): listed by MetaLinksDB; metabolite binding; score 795
63. GRM3 (Metabotropic glutamate receptor 3): listed by MetaLinksDB; metabolite binding; score 800
64. GRM5 (Metabotropic glutamate receptor 5): listed by MetaLinksDB; metabolite binding; score 691
65. GUCY1A1 (Guanylate cyclase soluble subunit alpha-1): listed by MetaLinksDB; metabolite binding; score 563
66. GUCY1A2 (Guanylate cyclase soluble subunit alpha-2): listed by MetaLinksDB; metabolite binding; score 563
67. GUCY1B1 (Guanylate cyclase soluble subunit beta-1): listed by MetaLinksDB; metabolite binding; score 563
68. GUCY2C (Guanylyl cyclase C): listed by MetaLinksDB; metabolite binding; score 664
69. GUCY2D (Retinal guanylyl cyclase 1): listed by MetaLinksDB; metabolite binding; score 706
70. GUCY2F (Retinal guanylyl cyclase 2): listed by MetaLinksDB; metabolite binding; score 706
71. IL10RB (Interleukin-10 receptor subunit beta): listed by MetaLinksDB; metabolite binding; score 815
72. IL13RA1 (Interleukin-13 receptor subunit alpha-1): listed by MetaLinksDB; metabolite binding; score 800
73. IL21R (Interleukin-21 receptor): listed by MetaLinksDB; metabolite binding; score 800
74. IL2RG (Cytokine receptor common subunit gamma): listed by MetaLinksDB; metabolite binding; score 800
75. IL6R (Interleukin-6 receptor subunit alpha): listed by MetaLinksDB; metabolite binding; score 800
76. IL7R (Interleukin-7 receptor subunit alpha): listed by MetaLinksDB; metabolite binding; score 800
77. INSR (Insulin receptor): listed by MetaLinksDB; metabolite binding; score 815
78. ITGA2B (Integrin alpha-IIb): listed by MetaLinksDB; metabolite binding; score 800
79. ITGAL (Integrin alpha-L): listed by MetaLinksDB; metabolite binding; score 800
80. ITGAV (Integrin alpha-V): listed by MetaLinksDB; metabolite binding; score 800
81. ITGB4 (Integrin beta-4): listed by MetaLinksDB; metabolite binding; score 800
82. KIT (Mast/stem cell growth factor receptor Kit): listed by MetaLinksDB; metabolite binding; score 822
83. MST1R (Macrophage-stimulating protein receptor): listed by MetaLinksDB; metabolite binding; score 800
84. NLRC4 (NLR family CARD domain-containing protein 4): listed by MetaLinksDB; metabolite binding; score 814
85. NLRP4 (NACHT, LRR and PYD domains-containing protein 4): listed by MetaLinksDB; metabolite binding; score 800
86. NPR1 (Atrial natriuretic peptide receptor 1): listed by MetaLinksDB; metabolite binding; score 814
87. NPR2 (Atrial natriuretic peptide receptor 2): listed by MetaLinksDB; metabolite binding; score 760
88. NPR3 (Atrial natriuretic peptide receptor 3): listed by MetaLinksDB; metabolite binding; score 664
89. NR1H3 (Oxysterols receptor LXR-alpha): listed by MetaLinksDB; metabolite binding; score 800
90. NR1H4 (Bile acid receptor): listed by MetaLinksDB; metabolite binding; score 800
91. NR3C2 (Mineralocorticoid receptor): listed by MetaLinksDB; metabolite binding; score 800
92. NTRK2 (BDNF/NT-3 growth factors receptor): listed by MetaLinksDB; metabolite binding; score 800
93. PGR (Progesterone receptor): listed by MetaLinksDB; metabolite binding; score 800
94. PPARG (Peroxisome proliferator-activated receptor gamma): listed by MetaLinksDB; metabolite binding; score 828
95. PTPRD (Receptor-type tyrosine-protein phosphatase delta): listed by MetaLinksDB; metabolite binding; score 292
96. PTPRF (Receptor-type tyrosine-protein phosphatase F): listed by MetaLinksDB; metabolite binding; score 854
97. PTPRG (Receptor-type tyrosine-protein phosphatase gamma): listed by MetaLinksDB; metabolite binding; score 800
98. RET (Proto-oncogene tyrosine-protein kinase receptor Ret): listed by MetaLinksDB; metabolite binding; score 800
99. RHO (Rhodopsin): listed by MetaLinksDB; metabolite binding; score 811
100. RIGI (Antiviral innate immune response receptor RIG-I): listed by MetaLinksDB; metabolite binding; score 800
101. ROR2 (Tyrosine-protein kinase transmembrane receptor ROR2): listed by MetaLinksDB; metabolite binding; score 800
102. SMO (Protein smoothened): listed by MetaLinksDB; metabolite binding; score 499
103. TEK (Angiopoietin-1 receptor): listed by MetaLinksDB; metabolite binding; score 800
104. TGFBR1 (TGF-beta receptor type-1): listed by MetaLinksDB; metabolite binding; score 815
105. THRA (Thyroid hormone receptor alpha): listed by MetaLinksDB; metabolite binding; score 800
106. THRB (Thyroid hormone receptor beta): listed by MetaLinksDB; metabolite binding; score 800
107. TLR3 (Toll-like receptor 3): listed by MetaLinksDB; metabolite binding; score 824
108. TLR8 (Toll-like receptor 8): listed by MetaLinksDB; metabolite binding; score 800
109. TNFRSF11A (Tumor necrosis factor receptor superfamily member 11A): listed by MetaLinksDB; metabolite binding; score 818
110. TNFRSF1A (Tumor necrosis factor receptor superfamily member 1A): listed by MetaLinksDB; metabolite binding; score 824
111. TNFRSF21 (Tumor necrosis factor receptor superfamily member 21): listed by MetaLinksDB; metabolite binding; score 800
112. TNFRSF4 (Tumor necrosis factor receptor superfamily member 4): listed by MetaLinksDB; metabolite binding; score 800